Relations of Homo sapiens UBE2G1 in Comparative Toxicogenomics Database, through Pathway Commons

UBE2G1 is affected by 17beta-hydroxy-5alpha-androstan-3-one [PMID 29581250]; 2-methylcholine [PMID 21179406]; Vincristine [PMID 23649840]; all-trans-retinoic acid [PMID 33167477]; atrazine [PMID 22378314]; benzo[a]pyrene diol epoxide I [PMID 19150397, 20382639]; bisphenol A [PMID 26063408, 29275510, 33221593]; cisplatin [PMID 27594783]; cobalt dichloride [PMID 19376846]; doxorubicin [PMID 29803840]; ethyl methanesulfonate [PMID 23649840]; formaldehyde [PMID 23649840]; ivermectin [PMID 32959892]; methyl methanesulfonate [PMID 23649840]; methylarsonous acid [PMID 23487506]; paracetamol [PMID 21420995, 33387578]; potassium dichromate [PMID 23718831]; rotenone [PMID 33512557]; sarin [PMID 19522546]; sertraline [PMID 24865413]; sodium arsenite [PMID 20886546]; valproic acid [PMID 25979313].